WD and tetratricopeptide repeats protein 1
KEGG ortholog K11807
Symbol: WDTC1, DCAF9

Functional classification:
  KEGG Orthology (KO) > Brite Hierarchies > Protein families: genetic information processing > Ubiquitin system
  Ubiquitin system > Ubiquitin ligases (E3) > Multi subunit type E3 > Cul4 complex > Target recognizing subunit (DCAF)

Genes in model organisms:
  Homo sapiens (human): WDTC1
  Mus musculus (house mouse): Wdtc1
  Drosophila melanogaster (fruit fly): adp
  Caenorhabditis elegans (nematode): adpr-1
  Arabidopsis thaliana (thale cress): ASG2
  Rattus norvegicus (rat): Wdtc1
  Danio rerio (zebrafish): wdtc1

References:
  Angers S et al. Molecular architecture and assembly of the DDB1-CUL4A ubiquitin ligase machinery. Nature 443:590-3 (2006) doi:10.1038/nature05175
